Regulon: LexA regulon
Organism: Saccharophagus degradans 2-40
Source: RegPrecise 3
Regulator type: Transcription factor
Regulation mode: repressor
Size: 11 genes in 8 operons
Method: comparative genomics reconstruction; positions are relative to the first gene's start codon
Biological process: SOS response
Effector: DNA damage
Regulator family: LexA
Regulator locus tag: Sde_1787
Regulog: LexA - Oceanospirillales/Alteromonadales

Regulated operons:
- recA-recX. Site: TACTGTATAAAAAACTATTA at -163 (score 5.2). Genes: recA (Sde_1288): Recombinase A; recX (Sde_1289): Regulatory protein RecX.
- lexA-sulA. Site: TACTGTATATTCATCCAATC at -41 (score 5.3). Genes: lexA (Sde_1787): SOS-response repressor and protease LexA (EC 3.4.21.88); sulA (Sde_1786): Cell division inhibitor sulA.
- imuA-imuB. Site: TACTGTATAGACATACAGCA at -38 (score 5.7). Genes: imuA (Sde_1030): Predicted RecA/RadA recombinase; imuB (Sde_1029): DNA polymerase-like protein PA0670.
- recN. Site: CACTGTATAAATAACCATAC at -43 (score 5.2). Genes: recN (Sde_2735): DNA repair protein RecN.
- yebG. Site: TACTGTATACTCGTACAGCA at -46 (score 5.3). Genes: yebG (Sde_0674): SOS regulon DNA damage-inducible protein.
- uvrD. Site: TGCTGTCTATTTATACATGT at -61 (score 4.9). Genes: uvrD (Sde_3764): ATP-dependent DNA helicase II.
- intIA. Site: TACTGTATATATAAACATAT at -36 (score 5.9). Genes: intIA (Sde_0425): Integron integrase IntI4.
- topB. Site: AGCTGTATATAACAACAGTA at -30 (score 5.3). Genes: topB (Sde_1542): DNA topoisomerase III (EC 5.99.1.2).
